The pathway of ATP hydrolysis by the ectonucleosidases, CD39 and CD73 to adenosine
The Role of the Adenosinergic Pathway in Immunosuppression Mediated by Human Regulatory T Cells (Treg). T.L. Whiteside, et al. Curr Med Chem. ;18(34):5217-5223. PMC3721332, F1

Possible Homo sapiens genes, matched automatically to the figure's text: WDTC1, NT5E, ENTPD1, MFAP1
